A KEGG ortholog group

Reactions catalysed
- 5-Methyltetrahydrofolate + NADP+ <=> 5,10-Methylenetetrahydrofolate + NADPH + H+ (R01224)
- 5-Methyltetrahydrofolate + NAD+ <=> 5,10-Methylenetetrahydrofolate + NADH + H+ (R07168)

Pathways
- One carbon pool by folate (map00670)
- Metabolic pathways (map01100)
- Microbial metabolism in diverse environments (map01120)

Functional classification
- Enzymes > 1. Oxidoreductases > 1.5  Acting on the CH-NH group of donors > 1.5.1  With NAD+ or NADP+ as acceptor > 1.5.1.20  this ortholog

The ortholog described above: methylenetetrahydrofolate reductase [NAD(P)H]
KEGG ortholog K25009
EC: 1.5.1.20

Cross-references
- GO: 0004489

References
- Vickers TJ et al. Biochemical and genetic analysis of methylenetetrahydrofolate reductase in Leishmania metabolism and virulence. J Biol Chem 281:38150-8 (2006) doi:10.1074/jbc.M608387200
